Oxidoreduction of electron transfer metabolites in Clostridioides difficile 630
Subsystem of iCN900, a genome-scale metabolic model of Clostridioides difficile 630. It holds 9 reactions and 22 genes.

1. NADH dehydrogenase (ubiquinone-8 & 3.5 protons), EC 1.6.5.3
   4.5 H+ [cytosol] + Nicotinamide adenine dinucleotide - reduced [cytosol] + Ubiquinone-8 [cytosol] → 3.5 H+ [extracellular space] + Nicotinamide adenine dinucleotide [cytosol] + Ubiquinol-8 [cytosol]
   Genes: CD630_34050 and CD630_34060 and CD630_34070

2. Succinyl-coA reductase (NADPH), EC 1.2.1.76
   H+ + Nicotinamide adenine dinucleotide phosphate - reduced + Succinyl-CoA → Coenzyme A + Nicotinamide adenine dinucleotide phosphate + Succinic semialdehyde  (cytosol)
   Genes: sucD [CD630_23420]

3. FORMATE-DEHYDROGENASE-NADP+-RXN
   CO2 + Nicotinamide adenine dinucleotide phosphate - reduced → Formate + Nicotinamide adenine dinucleotide phosphate  (cytosol)
   Genes: CD630_07690 or CD630_21790

4. FNRR3
   Oxidized ferredoxin + Hydrogen → Reduced ferredoxin + 2 H+  (cytosol)
   Genes: hydA [CD630_33140] or CD630_32580 or CD630_08930 or CD630_08940

5. CO2FO
   CO2 + Reduced ferredoxin + 2 H+ → Carbon monoxide + Oxidized ferredoxin + H2O  (cytosol)
   Genes: CD630_07170 or CD630_07240 or CD630_07250 or CD630_07260 or CD630_07270

6. CMH2
   Carbon monoxide + H2O → CO2 + Hydrogen  (cytosol)
   Genes: cooS1 [CD630_07160] or (CD630_0174 and CD630_0175 and CD630_0176) Closed in the default model.

7. COAO
   Carbon monoxide + Oxidized electron acceptor + H2O → CO2 + Reduced electron acceptor + 2 H+  (cytosol)
   Genes: CD630_07170 or CD630_07240 or CD630_07270 or cooS [CD630_01740] or (CD630_07280 and cooS1 [CD630_07160])

8. FNRR
   Oxidized ferredoxin + Nicotinamide adenine dinucleotide - reduced → Reduced ferredoxin + H+ + Nicotinamide adenine dinucleotide  (cytosol)

9. FNRR2
   Reduced ferredoxin + H+ + Nicotinamide adenine dinucleotide phosphate → Oxidized ferredoxin + Nicotinamide adenine dinucleotide phosphate - reduced  (cytosol)
   Genes: CD630_15360 Closed in the default model.